NAD(+) biosynthesis in Clostridium beijerinckii (strain ATCC 51743 / NCIMB 8052) (Clostridium acetobutylicum)

Class: Cofactor biosynthesis

Sub-pathway: deamido-NAD(+) from nicotinate D-ribonucleotide
Step 1 of 1: Probable nicotinate-nucleotide adenylyltransferase, gene nadD (Cbei_0513), UniProt A6LQS1, EC 2.7.7.18
  nicotinate beta-D-ribonucleotide + ATP + H(+) = deamido-NAD(+) + diphosphate [RHEA:22860]
  Evidence for the pathway: by sequence model
